Reaction: O-octanedioylcarnitine [side 1] = O-octanedioylcarnitine [side 2]
Mass and charge balanced. Transport between compartments.

The same reaction in each source database:
- BiGG: Suberyl carnitine; octanedioyl carnitine [extracellular] = Suberyl carnitine; octanedioyl carnitine [cytosol]
- BiGG: Suberyl carnitine; octanedioyl carnitine [model boundary] = Suberyl carnitine; octanedioyl carnitine [extracellular]
- BiGG: Suberyl carnitine; octanedioyl carnitine [cytosol] = Suberyl carnitine; octanedioyl carnitine [peroxisome]
- VMH: suberyl carnitine [cytosol] => suberyl carnitine [extracellular]
- VMH: suberyl carnitine [extracellular] => suberyl carnitine [cytosol]
- VMH: suberyl carnitine [peroxisome] => suberyl carnitine [cytosol]

Names: Transport of suberyl carnitine into the extra cellular space; Exchange reaction for suberyl carnitine; Transport of suberyl carnitine into cytosol

Source identifiers: BiGG C8DCe, BiGG EX_c8dc_e, BiGG SUBERCACT, VMH C8DCe, VMH C8DCtr, VMH SUBERCACT
MetaNetX MNXR96431
